Molecular events in the autophagy pathway
Autophagy: Cancer’s Friend or Foe?. Sujit K. Bhutia, et al. Adv Cancer Res. ;118:61-95. PMC4349374, F1

Molecular events in the autophagy pathway. A stress response, such as nutrient withdrawal, causes cells to initiate autophagy. The stress sensor TOR kinase remains inactivated in low-nutrient condition and maintains hypophosphorylated Atg13. Atg1/Ulk1 interacts with Atg13 and Atg17 and regulates transmembrane protein Atg9 involved in lipid import from cellular organelles to act as a “phagophore” formation initiator. Next, Vps34/Beclin1 converts PI to PI3P followed by Atg5–Atg12 conjugation and interaction with Atg16L resulting in multimerization at the phagophore and formation of nascent curvature; coupled to these changes, LC3 processing helps elongation and expansion. Random or selective cargoes are targeted for degradation, followed by formation of a complete double-membrane ring called an “autophagosome.” Lysosomes dock and fuse with the autophagosome, forming an “autolysosome” where degraded cargoes generate amino and fatty acids to be transported back into the cytoplasmic pool. Autophagy acts as a primary response promoting cell viability and serving a cytoprotective role and upon stress removal the cell resumes normal function. However, extreme stress pushes the cell to cross the point of no return and commits it toward autophagic cell death (type II programmed cell death, PCD).

Possible Homo sapiens genes, matched automatically to the figure's text: ATG13, ATG12, ATG5, ATG7, ATG10, ATG3
